Organism: Edwardsiella ictaluri (strain 93-146)

Sub-pathway: isopentenyl diphosphate from 1-deoxy-D-xylulose 5-phosphate
Step 1 of 6: 1-deoxy-D-xylulose 5-phosphate reductoisomerase, gene dxr (NT01EI_0842), UniProt C5BHC1, EC 1.1.1.267
  1-deoxy-D-xylulose 5-phosphate + NADPH + H(+) => 2-C-methyl-D-erythritol 4-phosphate + NADP(+) [RHEA:13717]
  Cofactors: Mg(2+), Mn(2+)
  Function: Catalyzes the NADPH-dependent rearrangement and reduction of 1-deoxy-D-xylulose-5-phosphate (DXP) to 2-C-methyl-D-erythritol 4-phosphate (MEP).
  Evidence for the pathway: by sequence model
Step 4 of 6: 2-C-methyl-D-erythritol 2,4-cyclodiphosphate synthase, gene ispF (NT01EI_3255), UniProt C5BGJ0, EC 4.6.1.12
  4-CDP-2-C-methyl-D-erythritol 2-phosphate = 2-C-methyl-D-erythritol 2,4-cyclic diphosphate + CMP [RHEA:23864]
  Cofactors: a divalent metal cation
  Evidence for the pathway: by sequence model
Step 6 of 6: 4-hydroxy-3-methylbut-2-enyl diphosphate reductase, gene ispH (NT01EI_0682), UniProt C5B7M7, EC 1.17.7.4
  isopentenyl diphosphate + 2 oxidized [2Fe-2S]-[ferredoxin] + H2O = (2E)-4-hydroxy-3-methylbut-2-enyl diphosphate + 2 reduced [2Fe-2S]-[ferredoxin] + 2 H(+) [RHEA:24488]
  dimethylallyl diphosphate + 2 oxidized [2Fe-2S]-[ferredoxin] + H2O = (2E)-4-hydroxy-3-methylbut-2-enyl diphosphate + 2 reduced [2Fe-2S]-[ferredoxin] + 2 H(+) [RHEA:24825]
  Cofactors: [4Fe-4S] cluster
  Evidence for the pathway: by sequence model

Pathway: isopentenyl diphosphate biosynthesis via DXP pathway (isoprenoid biosynthesis) in Edwardsiella ictaluri (strain 93-146).
